Candidate Homo sapiens genes, from OCR of the figure and alias matching: YAP1, NEDD4, PALS1, ARHGAP17, PATJ, AMOTL1, AMOTL2, AMOT, PDLIM2, CDH5, MST1, RICTOR, MTOR

Caption: Biological functions of Amot family proteins and associated signal transduction pathways. (A) The structure of Amot family. (B) Role of the Amot family proteins in physiological regulation. (C) Signal transduction pathways involved in Amot family proteins. (a) In the Hippo signaling pathway, YAP enters the nucleus and forms a transcriptionally active complex with TEAD and other transcription factors to drive the expression of pro-proliferative or anti-apoptotic genes. (b) AMPK phosphorylates Amotl1, thereby inducing YAP retention in the cytoplasm to suppress tumorigenesis. (c) In glioblastoma multiforme, mTOR interacts with Rictor and phosphorylates Amotl2, making it unable to bind YAP and increasing YAP nuclear entry and transcriptional activity. (d) In liver hepatocellular carcinoma, Amot promotes the nuclear entry and transcriptional activity of YAP. Amot, angiomotin; Amotl1, Amot-like protein 1; Amotl2, Amot-like protein 2; LPTY, LPTY motif; PPEY, PPEY motif; Nedd, neuronal precursor cell-expressed developmentally downregulated; YAP, Yes-associated protein; TAZ, Tafazzin; PALS1, protein associated with Lin seven; Patj, PALS-1-associated tight junction protein; PAR3, partition defective 3; GAP, GTPase-activating protein; ARHGAP17/Rich1, Rho GTPase activating protein 17; MUPP1, multiple PDZ domain protein; Pdlim2, PDZ and LIM domain 2; Syx, Syntaxin; VE-cadherin, vascular endothelial cadherin; TEAD, transcriptional enhanced associate domains; MST1/2, mammalian STE20-like protein kinase 1/2; LATS1/2, large tumor suppressor homolog 1/2; AMP, adenosine 5'-monophosphate; AMPK, AMP-activated protein kinase; Rictor, recombinant protein
Paper: Role of angiomotin family members in human diseases (Review). Haoyun Wang, et al. Exp Ther Med. 2024 Jun;27(6). PMC11099588, F1
Pathway figure: Biological functions of Amot family proteins and associated signal transduction pathways
